Regulon: MYB58 regulon
Species: Arabidopsis thaliana
Database: AGRIS AtRegNet
Regulator gene: AT1G16490, myb domain protein 58

Activated targets (10):
- 4CL1 (AT1G51680), 4-coumarate:CoA ligase 1: direct, Zhou et al. 2009, PMID 19122102
- AT1G66810, Zinc finger C-x8-C-x5-C-x3-H type family protein: direct, Zhou et al. 2009, PMID 19122102
- C4H (AT2G30490), cinnamate-4-hydroxylase: direct, Zhou et al. 2009, PMID 19122102
- CAD6 (AT4G37970), cinnamyl alcohol dehydrogenase 6: direct, Activation et al. 2009, PMID 19122102
- CCoAOMT1 (AT4G34050), S-adenosyl-L-methionine-dependent methyltransferases superfamily protein: direct, Activation et al. 2009, PMID 19122102
- CCR1 (AT1G15950), cinnamoyl coa reductase 1: direct, Zhou et al. 2009, PMID 19122102
- IGMT1 (AT1G21100), O-methyltransferase family protein: direct, Zhou et al. 2009, PMID 19122102
- HCT (AT5G48930), hydroxycinnamoyl-CoA shikimate/quinate hydroxycinnamoyl transferase: direct, Zhou et al. 2009, PMID 19122102
- PAL1 (AT2G37040), PHE ammonia lyase 1: direct, Activation et al. 2009, PMID 19122102
- IRX12 (AT2G38080), Laccase/Diphenol oxidase family protein: direct, Zhou et al. 2009, PMID 19122102

Targets with no stated sign (1):
- CYP98A3 (AT2G40890), cytochrome P450, family 98, subfamily A, polypeptide 3: direct, PMID 25533953
